Candidate Homo sapiens genes, from OCR of the figure and alias matching: CD36, PPARA, TNF, LPA, ACLY, FASN, ELOVL6, TG

Caption: Overview of lipid metabolism. Dietary carbohydrates and lipids are major contributors of fatty acids. Carbohydrates may be converted into triglycerides via the G3P pathway or fatty acids via DNL through the mitochondrial tricarboxylic acid cycle. The latter is regulated by both the ChREBP and SREBP1c signalling pathways. Fatty acids can be stored in cytoplasmic lipid droplets until required or be oxidised for removal. β-oxidation of lipids can occur in the mitochondria or peroxisomes and is mainly regulated by the PPARα signalling pathway. This figure was created with BioRender.com.
Paper: Gene Variants Implicated in Steatotic Liver Disease: Opportunities for Diagnostics and Therapeutics. Gary Huang, et al. Biomedicines. 2023 Oct;11(10). PMC10604560, F3
Pathway figure: Lipid metabolism
